enviPath rule bt0231-1871.2: 2-Hydroxy-2,4-diene derivative > 2-Oxo-3-ene derivative

[H][#8:1][#6:2]1=[#6:3][#6:4]=[#6:5]-,=[*:6]-1>>[*:6]1=,-[#6:5][#6:4]=[#6:3][#6:2]-1=[O:1]
[H][#8:1][#6:2]1=[#6:3][#6:4]=[#6:5]-,=[*:6]-1
[*:6]1=,-[#6:5][#6:4]=[#6:3][#6:2]-1=[O:1]